Automatic matches of the figure's words to Homo sapiens gene names (unchecked): SHH, SMO, PTCH1, SUFU, BMI1

Caption: Schematic representation of the Hedgehog signaling pathway. In the absence of Shh, PTCH1 suppresses the activity of SMO. SuFu induces proteasomal degradation of the GLI (glioma-associated oncogene) transcription factors. The cleaved GLI factors, GLI-R (GLI repressor form), translocate to the nucleus where they suppress the expression of Hedgehog target genes. In this setting, the pathway is turned off. In the presence of Shh, PTCH1 suppression of SMO is relieved, which modulates SuFu activity. SuFu no longer associates with the GLI transcription factors, which translocate to the nucleus, activating Hedgehog target genes. These include pathway effectors (GLI1) and regulators (PTCH1 and HIP), and proteins involved in cell proliferation (PDGRF, cyclin D2, BMI1 (B-cell-specific Moloney murine leukemia virus integration site 1) and c-MYC). Hedgehog pathway inhibitors referred to include GDC-0449 (vismodegib), LDE225 (erismodegib) and itraconazole, which directly inhibit SMO. Sonic hedgehog ligand, Shh; patched 1, PTCH1; SMO, smoothened; SuFu, suppressor of fused; HIP, Hedgehog interacting protein; PDGFR, platelet-derived growth factor receptor.
Paper: Repurposing itraconazole for the treatment of cancer. Rachel Pounds, et al. Oncol Lett. 2017 Sep;14(3):2587-2597. PMC5588108, F3
Pathway figure: The Hedgehog signaling pathway
